Ag (cpd04100) in ModelSEED biochemistry

formula Ag, charge 1, mass 108.0; SMILES [Ag+]; InChIKey FOIXSVOLVBLSDH-UHFFFAOYSA-N

Synonyms: Ag(+); Ag+; AgI; Argentum; SILVER ION; Silver ion (1+); silver(1+); silver(1+) ion

MetaCyc AG+; ChEBI 49468; BiGG ag

Formed in:
- H+ [outside] + Ag [inside] <=> H+ [inside] + Ag [outside] (rxn08091)
- H2O [inside] + ATP [inside] + Ag [inside] => ADP [inside] + Phosphate [inside] + H+ [inside] + Ag [outside] (rxn18909, EC 3.6.3.53, 7.2.2.n)
- Ag [inside] <=> Ag [outside] (rxn29104)
- H+ [inside] + Ag [inside] <=> H+ [outside] + Ag [outside] (rxn49850)